Pathway figure: Organophosphorus Pesticides as Modulating Substances of Inflammation through the Cholinergic Pathway
Paper: Organophosphorus Pesticides as Modulating Substances of Inflammation through the Cholinergic Pathway. Milton Rafael Camacho-Pérez, et al. Int J Mol Sci. 2022 May;23(9):4523. PMC9104626, F3
Text mining of the figure suggests these Homo sapiens genes: MCU, FADD, BAD, SOCS3, BAX, BCL6, TH, ATF1
Text mining of the figure suggests these Mus musculus genes: Hcx, ac, Mcu, Fadd, Bad, ras, Socs3, Bax, Bcl6, Th, Atf1

Caption: Modulation of signal transduction through the cholinergic system by OP exposure. Exposure to OPs induces AChE inhibition and ACh accumulation, leading to AChR overstimulation. (a) The overactivation of nAChRs and mAChRs leads to increased Ca2+ influx, which in turn induces increased ROS in mitochondria. (b) Increased intracellular Ca2+ induces activation of p38-MAPK and ERK signaling promoting an inflammatory stage through NF-KB the activation and increased levels of pro-inflammatory cytokines (TNF-alpha and IL-6). In addition, intracellular Ca2+signaling evokes the up-regulation of c-fos expression and IL-2-induced signal transduction in T and B cells, triggering inflammatory responses. (c) OPs cause the inhibition of phospholipase C and decreased CREB phosphorylation and cAMP levels. Reduced CREB phosphorylation promotes NF-κB activation and leads to the degradation of IκB, which allows the release of NF-κB and facilitates its nuclear translocation, where it promotes the transcription of genes involved in pro-inflammatory immune responses. (d) The OP metabolite (DEDTP) promotes the phosphorylation of SOCS3 and the dephosphorylation of STAT5 protein, and leads to the activation of p21, resulting in T-cell arrest. (e) DEDTP also induced the phosphorylation of ERK, JNK, and p38, resulting in the assembly of AP1, ELK,1, and NFAT, which are the major transcription factors involved in the IL-2 autocrine pathway.
